Curated chemical-gene interactions, Comparative Toxicogenomics Database
Organism: Calanus finmarchicus

The compound results in increased expression of mRNA:
- GSS, SOD1, USP7 (PMID 20537412)

Compound: diethanolamine (MeSH C020283)
